Relations of Homo sapiens CLK2 in Comparative Toxicogenomics Database, through Pathway Commons
Gene-to-gene relations here were derived automatically, often by joining two papers through a shared chemical. They need not mean that one gene acts on the other.

CLK2 is affected by 5-iodotubercidin [PMID 26953159]; CGP 52608 [PMID 28238834]; FR900359 [PMID 37730182]; Resveratrol [PMID 23557933]; acetylsalicylic acid [PMID 15928584]; aflatoxin B1 [PMID 27153756]; azoxystrobin [PMID 33512557]; benzo[a]pyrene [PMID 27901495]; bisphenol A [PMID 32156529, 36232920, 38074096]; butanal [PMID 26079696]; caffeine [PMID 35688186]; cinnamaldehyde [PMID 17178418]; copper(II) sulfate [PMID 19549813]; cyclosporin A [PMID 25562108]; daunorubicin [PMID 12656675]; formaldehyde [PMID 20655997]; lithium chloride [PMID 15711924]; picoxystrobin [PMID 33512557]; polychlorobiphenyl [PMID 21334430]; rifampicin [PMID 24552687]; valproic acid [PMID 25979313, 29154799]; vanillin [PMID 17178418].
CLK2 is in a complex with RORA.